A KEGG ortholog group

Reactions catalysed
- Arabinan + H2O <=> Arabinan + L-Arabinose (R01762)

Pathways
- Amino sugar and nucleotide sugar metabolism (map00520)
- Metabolic pathways (map01100)

Functional classification
- Enzymes > 3. Hydrolases > 3.2  Glycosylases > 3.2.1  Glycosidases, i.e. enzymes that hydrolyse O- and S-glycosyl compounds > 3.2.1.55  non-reducing end alpha-L-arabinofuranosidase

This ortholog is alpha-L-arabinofuranosidase.
KEGG ortholog K01209
Symbol: abfA
EC: 3.2.1.55

Genes in model organisms
- Arabidopsis thaliana (thale cress): ASD1, ASD2
- Bacillus subtilis subsp. subtilis 168: xsa, abfA
- Oryza sativa japonica (Japanese rice): 107276997, 112936042, 4349683, 4349687, 4351401, 4351402, 9268316, 9268769

Cross-references
- COG: COG3534
- GO: 0046556
- CAZy: GH51

References
- Sa-Nogueira I et al. The Bacillus subtilis L-arabinose (ara) operon: nucleotide sequence, genetic organization and expression. Microbiology 143 ( Pt 3):957-69 (1997) PMID:9084180
- Inacio JM et al. Two distinct arabinofuranosidases contribute to arabino-oligosaccharide degradation in Bacillus subtilis. Microbiology 154:2719-29 (2008) doi:10.1099/mic.0.2008/018978-0
